ubiquinone-O
Mus musculus, Comparative Toxicogenomics Database, MeSH C109863

Effects on cell and tissue processes:
- ubiquinone-O inhibits the reaction [[1,4-anthraquinone analog co-treated with Calcium] affects mitochondrial calcium ion homeostasis], in Liver, Mitochondria (PMID 17912452)
